Aldose 1-epimerase (galM, b0756, UniProt P0A9C3); also called Galactose mutarotase, Type-1 mutarotase

Organism: Escherichia coli K-12 MG1655
EC: 5.1.3.3
Location: Cytoplasm (Probable)
General function: Involved in aldose 1-epimerase activity
Specific function: Mutarotase converts alpha-aldose to the beta-anomer. It is active on D-glucose, L-arabinose, D-xylose, D-galactose, maltose and lactose

Reactions:
beta-D-Galactose => D-Galactose (PMID 21988831)
alpha-D-Glucose <=> b-D-Glucose (R01602)
alpha-D-Glucose => b-D-Glucose (R01602; PMID 22102590)
D-Galactose <=> D-Galactose

Metabolites:
Alpha-D-Galactose; alpha-D-Glucose; b-D-Glucose; beta-D-Galactose; D-Galactose

Gene Ontology:
Function: aldose 1-epimerase activity; binding; carbohydrate binding; catalytic activity; isomerase activity; racemase and epimerase activity; racemase and epimerase activity, acting on carbohydrates and derivatives
Process: alcohol metabolic process; carbohydrate metabolic process; galactose metabolic process; hexose metabolic process; metabolic process; monosaccharide metabolic process; primary metabolic process; small molecule metabolic process

References:
PMID 9278503, PMID 7966338, PMID 16738553, PMID 8905232